MAPK1 (Homo sapiens): relations recorded in Comparative Toxicogenomics Database (part 1 of 2)
This database curates links between chemicals and genes. Its gene-to-gene pairs are inferred by rule, often only because both genes are linked to the same chemical, so the cited papers may not show a direct effect.

MAPK1 changes the state of CCNB1 [PMID 11242082, 12447691, 12524548, 20117088, 22230261, 22726437 and 5 more]; CDK1 [PMID 22230261]; CDKN1A [PMID 11779850, 12058028, 12730199, 15964852, 16508017, 16964243 and 19 more]; CDKN1B [PMID 9042862, 10375532, 10781063, 10831586, 10931950, 11250155 and 78 more]; CXCL8 [PMID 22094458]; ELK1 [PMID 7588619, 7889942, 8007980, 8262053, 8386592, 8477450 and 45 more]; FOS [PMID 7588633, 7816602, 10617617, 11739397, 12134156, 12972619 and 13 more]; HNF4A [PMID 20371703]; IL6; JUN [PMID 1496019, 1922387, 7600582, 7737130, 7744008, 7992057 and 167 more]; PTK2 [PMID 14636584, 19272169]; RXRA [PMID 7791761, 10377179, 10938135, 11467847, 11826406, 12048211 and 11 more]; STAT3 [PMID 7543024, 9153303, 9305919, 9343414, 10521505, 10542198 and 187 more]; TP53 [PMID 1406679, 8327466, 9363941, 9733515, 9843217, 9925639 and 401 more]; VDR [PMID 20371703].
MAPK1 controls expression of APOA1 [PMID 19013290]; APP; ATF4 [PMID 28988120]; ATG5; CASP1 [PMID 24885895]; CASP3; CCNB1 [PMID 22230261]; CCND1 [PMID 20862710]; CDC25C [PMID 22230261]; CDC6 [PMID 20862710]; CDK1 [PMID 22230261]; CDKN1A [PMID 18316600, 21642427]; CHRNA7; COL1A1 [PMID 17030193]; DDIT3 [PMID 28988120]; EGR1 [PMID 11150318, 11331872, 16858414, 17599376]; ELK1 [PMID 21642427]; FOS [PMID 1460037, 1535827, 7568005, 7889942, 9595433, 10493750 and 1 more]; HMOX1 [PMID 30513525]; JUN [PMID 1460037, 1535827, 10493750]; MDM2 [PMID 28785074]; MMP1 [PMID 11414687, 33226171]; MUC5AC [PMID 33421718]; NFE2L2 [PMID 30513525]; NLRP3 [PMID 24885895].
MAPK1 controls expression of NQO1 [PMID 30513525]; PLAUR [PMID 17363898, 19782465]; POLB; PPARG [PMID 18485432]; PRF1 [PMID 20082299]; PTGS2 [PMID 12796504, 17767925, 28495310]; SNAI1 [PMID 18791200]; SRR [PMID 24012499]; TNFRSF10B [PMID 27222248]; TP53 [PMID 28785074]; TXNIP [PMID 24885895].
MAPK1 has its expression controlled by DNMT3A [PMID 20426865]; EGF; FGF2 [PMID 37664457]; IFNG [PMID 19549798]; INS; KRAS [PMID 27510461]; MT2A [PMID 23664956]; P2RY6 [PMID 24418705]; S100B; TGFB1 [PMID 35142421]; TNF [PMID 19549798]; TP53 [PMID 19946333].
MAPK1 has its state changed by ABCB1 [PMID 15112361, 24397597]; ACE2 [PMID 26862037]; ACVRL1 [PMID 34524572]; ADRA1A [PMID 15306222]; ADRA1B [PMID 15306222]; ADRA1D [PMID 15306222]; ADRA2A [PMID 17680988]; ADRA2B [PMID 17680988]; ADRA2C [PMID 17680988]; ADRB1 [PMID 17003101]; ADRB2 [PMID 16980553, 17003101, 17925438]; AGT; AHR [PMID 19815066, 21205633, 33421718, 34801851]; AKR1B1; AKR1B10 [PMID 25686905]; AKT1 [PMID 16763222, 32305283, 34963561]; ALB [PMID 16908450]; ALK; APEX1 [PMID 23370007]; APP [PMID 29341888]; AQP7 [PMID 11972053, 32406909]; AQP9 [PMID 11972053, 19341753, 32406909]; AR [PMID 15466214, 27473015]; ARB2A [PMID 36706893]; AREG [PMID 21258428, 31059536].
MAPK1 has its state changed by ARHGEF2 [PMID 22226621]; ARL6IP5 [PMID 16922813, 18387645, 21600884, 28428137]; ARRB1 [PMID 3287375, 9228083, 12068308, 15035987, 15630448, 16364920 and 28 more]; ARRB2 [PMID 1330321, 3287375, 7898932, 7992057, 8223433, 8226933 and 100 more]; AS3MT [PMID 28537708, 32406909]; ATG5 [PMID 33609687]; BCL2 [PMID 21420390]; BDNF; BMP6; BRAF [PMID 1330321, 3287375, 7898932, 7992057, 8223433, 8226933 and 107 more]; BRCA1 [PMID 18997820]; C5 [PMID 18776917]; CASR [PMID 17537980]; CAT [PMID 11603923, 15795063, 16908449, 21687637, 22387281, 26472149 and 1 more]; CAV1 [PMID 12640124, 35257817]; CAV3 [PMID 12847114]; CBR1 [PMID 25818598]; CCL5; CCN1 [PMID 19530242]; CHRNA4 [PMID 18448488]; CHRNA7 [PMID 18448488]; CHRNB2 [PMID 18448488, 21715663]; CNR2 [PMID 30504240]; CNTF; CREBBP.
MAPK1 has its state changed by CSF1R [PMID 16439309]; CSF2 [PMID 1330321, 7898932, 7992057, 8223433, 8226933, 8248196 and 69 more]; CSF3 [PMID 35798096]; CTSL [PMID 23968587, 32406909]; CXCL12; CXCL2; CXCL8 [PMID 33396024]; CYP1A1 [PMID 19666078, 38230788]; CYP1A2 [PMID 19666078, 38230788]; CYP1B1 [PMID 19666078, 37993079, 38230788]; CYP2C8 [PMID 31629065]; CYP2E1 [PMID 32237978]; CYP3A4 [PMID 31629065]; DDC [PMID 11445284, 15983038]; DRD1; EDN2; EEF2K [PMID 35844142]; EGF [PMID 15542774, 22317921, 22553343, 22843788, 26006730]; EGFR [PMID 11309286, 16908449, 22457794, 25744307, 26006730, 26385184]; EPO; ERBB2 [PMID 1313429, 1330321, 1708307, 3919143, 7683662, 7750573 and 108 more]; EREG [PMID 34036453]; ESR1 [PMID 15185748, 20372779, 26006730, 30615907]; ESR2 [PMID 20372779]; FGF1 [PMID 15231676].
MAPK1 has its state changed by FGF10; FGF2 [PMID 1330321, 7898932, 7992057, 8223433, 8226933, 8248196 and 68 more]; FGF7; FGFR2 [PMID 31207222]; FHL2 [PMID 19815066]; FLT3; FLT4 [PMID 21217783]; FN1 [PMID 3287375, 12068308, 15035987, 15630448, 16364920, 16879721 and 24 more]; FOLR1 [PMID 29070520]; GOSR1 [PMID 31066958]; GPER1 [PMID 20875696, 22552965, 25616260, 31468104, 37372083]; GPR4; GRP; GSN [PMID 14975756]; GSTM1 [PMID 22867088]; GSTO1 [PMID 16930657, 32406909]; GSTP1 [PMID 21787653]; HBEGF [PMID 18787115, 22553343]; HCAR2 [PMID 16389067, 16674924]; HCAR3 [PMID 16389067]; HDAC6; HGF [PMID 10871282, 11046147, 11118451, 11948414, 22553343, 22683780 and 1 more]; HIF1A; HMGB1; HRAS [PMID 3287375, 8635462, 10228164, 11689445, 11726503, 11889192 and 37 more].
MAPK1 has its state changed by HRH1 [PMID 32061592]; HRH4 [PMID 11181941]; ID1 [PMID 19486931]; IFNA2 [PMID 19129670]; IFNA8 [PMID 19129670]; IFNG [PMID 1330321, 1883394, 7898932, 7992057, 8125934, 8223433 and 86 more]; IGBP1 [PMID 29984889]; IGF1 [PMID 1330321, 7898932, 7992057, 8223433, 8226933, 8248196 and 71 more]; IGF1R [PMID 1330321, 7898932, 7992057, 8223433, 8226933, 8248196 and 69 more]; IL13; IL17A; IL18; IL1B [PMID 23017228, 25729217]; IL2 [PMID 1330321, 7898932, 7992057, 8223433, 8226933, 8248196 and 69 more]; IL24 [PMID 15580305]; IL6 [PMID 8388392, 17219378, 20523338, 34036453]; INS [PMID 26364587, 28866332]; ITGA5 [PMID 16790523]; ITGB3 [PMID 1330321, 3287375, 7898932, 7992057, 8223433, 8226933 and 100 more]; JUN [PMID 17346688]; KAT5; KDM3A [PMID 20881000]; KNG1; KRAS [PMID 3287375, 8635462, 10228164, 11689445, 11726503, 12904306 and 37 more]; LCP2 [PMID 16439309].
MAPK1 has its state changed by LIF [PMID 14975756]; MAP2K1 [PMID 1330321, 1381507, 3287375, 7559390, 7651428, 7898932 and 983 more]; MAP2K2 [PMID 1330321, 1381507, 3287375, 7559390, 7651428, 7898932 and 154 more]; MAP3K20; MAPK14 [PMID 26332055]; MAPK3 [PMID 34173702]; MAPK8 [PMID 20799280]; MCHR1 [PMID 16987592]; MET [PMID 10871282, 11046147, 11118451, 11948414, 22729845]; MIR21 [PMID 27107786, 34524572]; MIR3663 [PMID 33838155]; MIR6515 [PMID 35798096]; MRAS [PMID 11943669]; MT2A [PMID 14975756, 22613215]; MTOR [PMID 18776922]; MUC1 [PMID 22457794, 25053108]; NCF1 [PMID 16571865]; NCOA1; NCOA3; NCOA4 [PMID 11751618, 19815066]; NFKB1 [PMID 22171160]; NOX4 [PMID 17449795, 27286880]; NRAS [PMID 3287375, 8635462, 10228164, 11689445, 11726503, 12904306 and 33 more]; NRG1 [PMID 1313429, 1330321, 1708307, 3919143, 7683662, 7750573 and 107 more]; NTF3 [PMID 31676349].
MAPK1 has its state changed by NTS; OPRD1 [PMID 21600884]; OPRM1 [PMID 21978284]; OSM; PDGFB [PMID 26643070]; PGGT1B [PMID 18625914]; PIN1 [PMID 20479004]; PLD1 [PMID 11427526, 14640974]; PLD2 [PMID 1330321, 7898932, 7992057, 8223433, 8226933, 8248196 and 69 more]; PNP [PMID 12928150, 19248796, 32406909]; PPP2CA [PMID 16456541, 17322878, 23775084]; PPP2CB [PMID 16456541, 17322878, 23775084]; PRKCA [PMID 1330321, 7898932, 7992057, 8223433, 8226933, 8248196 and 70 more]; PRKD2 [PMID 36740185]; PTEN [PMID 14975756, 22613215, 24568969, 27107786]; PTGS2 [PMID 21300668]; PTK2 [PMID 14975756, 22613215]; RAB27A [PMID 34291859]; RAB27B [PMID 34291859]; RAD50 [PMID 21205633, 21300668]; RAF1 [PMID 1330321, 3287375, 7898932, 7992057, 8223433, 8226933 and 103 more]; RELA [PMID 22387281]; RGS3 [PMID 18977218]; RGS4 [PMID 18977218]; RHOA [PMID 1330321, 7898932, 7992057, 8223433, 8226933, 8248196 and 70 more].
MAPK1 has its state changed by RPTOR [PMID 18776922]; S100A4; S100B; SIGMAR1; SLC22A1 [PMID 24397597, 24947867]; SLCO1A2 [PMID 24397597, 24947867]; SLCO1B1 [PMID 16479312, 24397597, 24947867, 32406909]; SLCO1B3 [PMID 24397597, 24947867]; SLCO2A1 [PMID 24397597, 24947867]; SLCO2B1 [PMID 24397597, 24947867]; SLCO5A1 [PMID 24397597, 24947867]; SOCS3 [PMID 32062438]; SOD1 [PMID 16908449]; SOD2 [PMID 18594523, 24019090]; SPRY2 [PMID 20881000]; SRC [PMID 3287375, 9228083, 12068308, 15035987, 15630448, 16364920 and 30 more]; STAT3; TAC1; TGFA [PMID 21266357, 22553343]; TGFB1 [PMID 1330321, 7898932, 7992057, 8223433, 8226933, 8248196 and 68 more]; TGFB1I1; TGFBI; TGM2 [PMID 35844142]; TNF [PMID 29479036, 32035082]; TNFSF11.
MAPK1 has its state changed by TP53 [PMID 15880691, 20549698, 20727180]; TRPA1 [PMID 23994502]; TSHR [PMID 30543897]; TXN [PMID 20812253]; TYMP [PMID 15907805]; VEGFA; VIM [PMID 34291859]; YAP1 [PMID 26668268].
MAPK1 is affected by (+)-Pimaric acid [PMID 22705379]; (+)-Tetrandrine [PMID 31934280]; (+)-catechin [PMID 15879681, 16413414, 17379280, 19557821, 21882252]; (+)-epicatechin-3-O-gallate [PMID 21945981]; (-)-anisomycin [PMID 9671412, 12660819, 15772366, 34173702]; (-)-citrinin [PMID 19361540, 23856526, 29673704]; (-)-cotinine [PMID 31678612]; (-)-epigallocatechin 3-gallate [PMID 16463383, 17931610, 19244381, 19557821, 19720055, 20346928 and 6 more]; (-)-lobeline [PMID 18448488, 20106947]; (-)-trans-epsilon-viniferin [PMID 34144024]; (1S)-bornane-2,3-dione [PMID 26658076]; (20R)-17,20-dihydroxypregn-4-en-3-one [PMID 18324785]; (20R)-protopanaxadiol [PMID 31805304]; (20S)-ginsenoside Rh2 [PMID 26482938, 32762018]; (24S)-24-hydroxycholesterol [PMID 17873880]; (Dimethoxymethyl)benzene [PMID 18324785]; (R)-adrenaline [PMID 15292328]; (R)-noradrenaline [PMID 15292328]; (R,R,R)-alpha-tocopherol [PMID 17011908]; (S)-3,5-dihydroxyphenylglycine [PMID 30205134]; (S)-naringenin [PMID 16118406, 17716812, 25866363, 27468969, 30431227]; (S)-timolol (anhydrous) [PMID 18977218]; 1'-acetoxychavicol acetate [PMID 24480522]; 1,1,1-Trichloro-2-(o-chlorophenyl)-2-(p-chlorophenyl)ethane [PMID 9846162, 9860891, 11222871, 12523960, 15064155, 18324785 and 5 more]; 1,1,1-trichloro-2,2-bis(4-hydroxyphenyl)ethane [PMID 11861975, 15026081, 24994688, 28426875].
MAPK1 is affected by 1,2,3,6,7,8-Hexachlorodibenzodioxin [PMID 18324785]; 1,2,5,6,9,10-hexabromocyclododecane [PMID 25341744]; 1,2-naphthoquinone [PMID 24067727, 33814511]; 1,4-benzoquinone [PMID 15795063]; 1,4-naphthoquinone [PMID 30871965, 33814511]; 1,4-phenylenediamine [PMID 34826398]; 1-(propan-2-ylamino)-3-(2-prop-2-enoxyphenoxy)-2-propanol [PMID 17925438]; 1-Aminopyrene [PMID 18324785]; 1-Hydroxypyrene [PMID 18324785]; 1-bromopropane [PMID 18164123, 22353212]; 1-chloro-2,4-dinitrobenzene [PMID 18495191]; 1-fluoro-2,4-dinitrobenzene [PMID 27129696]; 1-methyl-4-phenyl-1,2,3,6-tetrahydropyridine [PMID 19857570]; 1-nitropyrene [PMID 17240030, 18324785, 37993079]; 11beta,21-Dihydroxypregn-4-ene-3,20-dione 21-acetate [PMID 18324785]; 12-HETE [PMID 25600587]; 15-acetyldeoxynivalenol [PMID 27481073]; 15-deoxy-delta(12,14)-prostaglandin J2 [PMID 19888466]; 16-alpha,17-Epoxypregn-4-ene-3,20-dione [PMID 18324785]; 17alpha-ethynylestradiol [PMID 12387416, 14710592, 18324785]; 17alpha-hydroxyprogesterone [PMID 21543282]; 17beta-estradiol [PMID 9073609, 9846162, 9860891, 11335189, 11583108, 11861974 and 112 more]; 17beta-hydroxy-17-methylestra-4,9,11-trien-3-one [PMID 10053169, 11956172, 11981028, 12114440, 12377983, 12563111 and 11 more]; 17beta-hydroxy-5alpha-androstan-3-one [PMID 9073609, 9846162, 10188193, 10910998, 11118046, 11751618 and 49 more]; 2''-galloylhyperin [PMID 28213291].
MAPK1 is affected by 2,2',3,3',6,6'-hexachlorobiphenyl [PMID 19751709, 21357386]; 2,2',4,4',5,5'-hexachlorobiphenyl [PMID 19751709, 20840854, 21357386, 21729750, 29329451]; 2,2',4,4'-Tetrabromodiphenyl ether [PMID 16005038, 19672399, 31675489]; 2,2',4,4'-tetrachlorobiphenyl [PMID 19751709, 20171977]; 2,2',4,5'-Tetrabromodiphenyl ether [PMID 18324785]; 2,2',5,5'-tetrachlorobiphenyl [PMID 19751709, 21357386]; 2,2-(2-Chlorophenyl-4'-chlorophenyl)-1,1-dichloroethene [PMID 18324785]; 2,3',4,4',5-Pentachlorobiphenyl [PMID 18324785, 19751709, 21357386, 26022396]; 2,3',5-trichlorobiphenyl [PMID 18324785]; 2,3,3',4,4',5-Hexachlorobiphenyl [PMID 18324785]; 2,3,4,7,8-Pentachlorodibenzofuran [PMID 18324785]; 2,3,5,6-tetrachlorobiphenyl [PMID 18324785]; 2,3,7,8-tetrachlorodibenzodioxine [PMID 9664232, 9707505, 10037446, 11309286, 12213569, 12668121 and 18 more]; 2,3-bis(4-hydroxyphenyl)propionitrile [PMID 17935960, 23857583, 25106122, 28717100, 30017638]; 2,4'-dichlorobiphenyl [PMID 18324785]; 2,4,6-tribromophenol [PMID 31675489]; 2,4-dibromophenyl 2,4,6-tribromophenyl ether [PMID 16005038, 18324785, 19672399, 20488240, 28803809, 31675489]; 2,6-Di-tert-butyl-4-hydroxymethylphenol [PMID 18324785]; 2,6-dichlorobiphenyl [PMID 18324785]; 2-(2-amino-3-methoxyphenyl)chromen-4-one [PMID 9442025, 9545260, 9710602, 9822662, 10564177, 10620750 and 242 more]; 2-amino-14,16-dimethyloctadecan-3-ol [PMID 32044396]; 2-benzyl-4-chlorophenol [PMID 28728110]; 2-chlorobiphenyl [PMID 18324785]; 2-deoxy-D-glucose [PMID 23041229]; 2-methylcholine [PMID 21179406].
MAPK1 is affected by 2-tert-butylhydroquinone [PMID 18324785, 24830941]; 2-trans,6-trans,10-trans-geranylgeranyl diphosphate [PMID 16470222, 18625914]; 22-Hydroxycholesterol [PMID 17873880]; 25-hydroxycholesterol [PMID 17873880]; 27-Hydroxycholesterol [PMID 17873880, 33131013]; 3',5'-cyclic AMP [PMID 12826277]; 3,3',4,4',5-pentachlorobiphenyl [PMID 18324785, 19751709, 20840854, 21357386, 26022396, 29329451]; 3,3',5,5'-tetrabromobisphenol A [PMID 15456914, 16198432, 17205976, 17254629, 18324785, 25341744 and 3 more]; 3,3',5,5'-tetraiodothyroacetic acid [PMID 35151786]; 3,3'-Dichlorobenzidine [PMID 18324785]; 3,3'-Dimethoxybenzidine [PMID 18324785]; 3,3'-diindolylmethane [PMID 16580691, 22290291, 30247711]; 3,5-dichlorobiphenyl [PMID 18324785]; 3,6-diamino-10-methylacridinium chloride [PMID 30818834]; 3,6-diaminoacridine [PMID 30818834]; 3-Nitrobenzanthrone [PMID 34036453]; 3-acetyldeoxynivalenol [PMID 27481073]; 3-bromopyruvic acid [PMID 24307199]; 3-isobutyl-1-methyl-7H-xanthine [PMID 8526880]; 3-methyladenine [PMID 28483490, 34580807]; 3-phenoxybenzoic acid [PMID 20410157]; 4'-epidoxorubicin [PMID 35872041]; 4,4'-sulfonyldiphenol [PMID 23458715, 23714657, 24563381, 24793377, 30292839, 30582956 and 1 more]; 4-(N-nitrosomethylamino)-1-(3-pyridyl)butan-1-one [PMID 15603589, 16671086, 17459420, 18508827, 21882252, 30236600 and 1 more]; 4-\{[(5,5,8,8-tetramethyl-5,6,7,8-tetrahydronaphthalen-2-yl)carbonyl]amino\}benzoic acid [PMID 15383624, 25257666].
MAPK1 is affected by 4-bromophenyl 2,4-dibromophenyl ether [PMID 19672399]; 4-chloro-m-cresol [PMID 18324785]; 4-hexylbenzene-1,3-diol [PMID 18324785]; 4-hydroxy-17beta-estradiol [PMID 15901486]; 4-hydroxynon-2-enal [PMID 23845594]; 4-hydroxyphenyl retinamide [PMID 15580305, 16407847, 25246272]; 4-methoxy-TEMPO [PMID 28993908]; 4-nonylphenol [PMID 16169144]; 4-octylphenol [PMID 16169144]; 4-phenylbutyric acid [PMID 34520753]; 4-tert-octylphenol [PMID 18294747, 18324785, 26133781, 26867867]; 5,7-dihydroxy-4'-methoxyflavone [PMID 36740148]; 5-aza-2'-deoxycytidine [PMID 19147557]; 5-chloro-7-iodoquinolin-8-ol [PMID 16648635, 18346929]; 5-fluorouracil [PMID 21444628, 24095863]; 5-formyltetrahydrofolic acid [PMID 25841994]; 6,7-dimethoxy-2-phenylquinoxaline [PMID 25896968]; 6-chloro-2,3,4,9-tetrahydro-1H-carbazole-1-carboxamide [PMID 31332904]; 7,12-dimethyltetraphene [PMID 18324785]; 7,8-dihydroxycoumarin [PMID 30738023]; 7-ketocholesterol [PMID 15955068, 20466046]; 7alpha-hydroxycholesterol [PMID 11058697]; 8-Br-cAMP [PMID 8526880]; 8-bromo-3',5'-cyclic GMP [PMID 17828804]; 9,10-phenanthroquinone [PMID 32493877].
MAPK1 is affected by 9,9-bis(4-hydroxyphenyl)fluorene [PMID 28248286]; AACOCF3 [PMID 15231676]; ADP [PMID 15034929]; AH23848 [PMID 19407222]; AICA ribonucleotide [PMID 16837613, 17478073, 28038998]; AL 8810 [PMID 33486071]; AM-251 [PMID 17583570, 18159069, 19477951, 29285308]; ARS-1620 [PMID 31332011]; ATP [PMID 12513686, 15034929, 21503959, 24300283, 26104857, 26522449 and 1 more]; Allylestrenol [PMID 15316697]; Anilofos; Antrocin [PMID 36565974]; Arg-Gly-Asp [PMID 16790523, 17984113]; Arsenic [PMID 11756236, 14633691, 15210857, 21798276, 23100159, 24582688 and 9 more]; Arsenic Trioxide [PMID 11304686, 12296996, 12754411, 14610070, 15580305, 15688020 and 54 more]; Auriculasin [PMID 30236598]; Azelnidipine [PMID 25257666]; BKM120 [PMID 24576621]; Benz[a]acridine [PMID 28377212]; Benz[c]acridine [PMID 28377212]; Benzo[j]fluoranthene [PMID 18324785]; Benzo[k]fluoranthene [PMID 12799773, 18324785]; Bisphenol A diglycidyl ether [PMID 21769449]; Bisphenol B [PMID 24563381, 30582956, 30951782]; Bromophos-ethyl [PMID 15064155].
MAPK1 is affected by Butylbenzyl phthalate [PMID 9846162, 11403899, 28571686]; Butylparaben [PMID 26253279, 29319206]; CD437 [PMID 15020266]; CGP 12177 [PMID 15563584]; Ca ++ [PMID 1330321, 7898932, 7992057, 8223433, 8226933, 8248196 and 72 more]; Calcimycin [PMID 16000378, 18776917, 19416633]; Calphostin C [PMID 11343241, 15888667]; Cassine [PMID 26616281]; Chitosamine [PMID 18080321, 18340449, 19375915, 19626664, 20307528]; Chlomethoxyfen; Chlormadinone acetate [PMID 15316697]; Chlorobenzilate [PMID 18324785]; Cobimetinib [PMID 22084396]; Copper [PMID 15880691, 16079071, 16648635, 18346929, 20931265, 23033007 and 1 more]; Cyclosporin H [PMID 34144024]; D-mannitol [PMID 10910949]; DDD [PMID 15064155, 26022396]; DDE [PMID 9073609, 10053169, 11861974, 15064155, 15084347, 18324785 and 5 more]; DDT [PMID 9070211, 9860891, 12523960, 14604893, 15064155, 24814263 and 4 more]; Dasatinib [PMID 18550857, 20664932, 23825585, 29266867, 29545172, 33393179]; Delta(9)-tetrahydrocannabinol [PMID 8526880, 10700234, 11553284, 11903061, 12834810, 15454482 and 11 more]; Delta(9)-tetrahydrocannabinolic acid [PMID 32510591]; Di-n-hexyl phthalate [PMID 28571686]; Di-n-octyl phthalate [PMID 28571686]; Diallyl sulfide [PMID 21695758, 34724321].
MAPK1 is affected by Dibenz[a,j]acridine [PMID 28377212]; Dichlofenthion [PMID 15064155]; Dictamnine [PMID 30266538, 34861243]; Dicyclohexyl phthalate [PMID 28571686, 28717100]; Didymin [PMID 27899290]; Dihydrotanshinone I [PMID 26282490]; Dimethyl phthalate [PMID 28571686]; Dithiothreitol [PMID 23370007]; Docetaxel [PMID 15970518, 17317842]; EPN [PMID 15064155]; EUK-134 [PMID 20962025]; Enterolactone [PMID 29740324]; Erucin [PMID 15896333]; FR900359 [PMID 36430902, 37372083, 37730182]; FREE Fe [PMID 23100159, 33285147]; Fenchlorphos [PMID 18324785]; Fidarestat [PMID 21203431]; Fulvic acid [PMID 25888188]; Fusarenone X [PMID 27481073]; GW 9662 [PMID 31075703]; Galiellalactone [PMID 24631022, 30254184]; Genipin [PMID 29630948]; Geraniin [PMID 31184425]; Glucosamine [PMID 18080321, 18340449, 19375915, 19626664, 20307528]; Glucose [PMID 16572112, 17309078, 18057711, 18310510, 19557821, 19587355 and 13 more].
MAPK1 is affected by Glutathione ethyl ester [PMID 24307199]; Glyphosate [PMID 19539684, 28627408, 29890199]; Goe 6976 [PMID 14511371, 16251475, 20152819, 21354279, 28087840]; Heptachlor epoxide [PMID 15064155]; Hexamethonium [PMID 18448488, 20106947]; Honokiol [PMID 21147091, 25980585]; ICI 118551 [PMID 11675405, 17003101, 17925438]; ICI-164384 [PMID 15712295]; Icaritin [PMID 22613215]; Ilimaquinone [PMID 24930757]; Ioversol [PMID 34774977]; Iron [PMID 23100159, 33285147]; JTE-013 [PMID 18612546, 26518876]; JWH-133 [PMID 26467187, 30943136]; KN-93 [PMID 15355987]; KT 5720 [PMID 11675405]; KT 5823 [PMID 17828804, 35122928]; Kukoamine B [PMID 26065936, 26164594]; L-BMAA [PMID 24395787, 27748814]; L-ascorbic acid [PMID 29992683]; L-dopa [PMID 25044243]; LM-1685; LY 364947 [PMID 35142421]; LY294002 [PMID 12834810, 14757120, 15020266, 15177934, 15339911, 15850772 and 19 more]; Licochalcone A [PMID 30983163].
MAPK1 is affected by Licochalcone B [PMID 35948134]; Lithium [PMID 11756416]; Lupalbigenin [PMID 25964563]; M1 [PMID 11403899, 11861974]; M2 [PMID 11403899, 11861974]; MC-4379 [PMID 18324785]; MK 571 [PMID 33880814]; ML-7 [PMID 18710790, 26446980]; Magnolol [PMID 31714653]; Malonoben [PMID 16948116]; Manganese [PMID 11933051, 16488514, 16787641, 17043766, 17045426, 17055454 and 4 more]; Methanandamide [PMID 11527419, 12834810, 16330497, 17041005, 18159069]; Methylmethionine sulfonium salt [PMID 20110751]; Methylthiouracil [PMID 26298005]; Mitotane [PMID 26139245]; Monobutylphthalate [PMID 19643168]; N,N-dimethylethanolamine [PMID 18324785]; N,N-dimethylformamide [PMID 31875996]; N-[2-(4-bromocinnamylamino)ethyl]isoquinoline-5-sulfonamide [PMID 11675405, 16099847, 16671086, 37372083]; N-acetyl-1,4-benzoquinone imine [PMID 28286204]; N-acetyl-L-cysteine [PMID 12690112, 14623829, 15978937, 16014620, 16251475, 16632126 and 62 more]; N-ethylmaleimide [PMID 23370007]; N-formyl-L-methionyl-L-leucyl-L-phenylalanine [PMID 11145705, 11427526, 15494208, 16621998, 17377739, 17560994 and 5 more]; N-methyl-4-phenylpyridinium [PMID 20064577, 21800153, 26364587, 28185818, 28851138, 31381935]; N-methyl-D-aspartic acid [PMID 26065936, 35257817].
MAPK1 is affected by N-methyl-N'-nitro-N-nitrosoguanidine [PMID 17828454]; N-methylnicotinate [PMID 33148531]; NORCANTHARIDIN [PMID 21075198, 21266192]; NS-398 [PMID 11981761, 16376453, 26358519]; Neferine [PMID 20523338, 31207222]; Niacin [PMID 16389067]; Nicotine [PMID 12421819, 12460746, 15983034, 17003101, 17459420, 18204935 and 13 more]; Nicotinic acid [PMID 16389067]; Nisoldipine [PMID 25257666]; Nivalenol [PMID 27481073]; Nonylphenol [PMID 14754635, 16756374, 26867867, 29427707]; Nookatone [PMID 18324785]; O-Desmethylangolensin; PCB138 [PMID 18324785, 19751709, 21357386]; PD 168393 [PMID 16413505, 16778083, 23527233]; PD173074 [PMID 15029211, 25953896, 27794399]; PP2 [PMID 14737115, 15072920, 15615701, 15930183, 16840783, 18346929 and 8 more]; Parthenin [PMID 25196075]; Pentoxifylline [PMID 19697996]; PhIP [PMID 15319301, 18056474, 22307971]; Piperophos; Piplartine [PMID 29109039]; Pirarubicin [PMID 25257666]; Platinum [PMID 21107699]; Praeruptorin A [PMID 33226171].
MAPK1 is affected by Ranitidine [PMID 19723537]; Rebamipide [PMID 29054700]; Resveratrol [PMID 10356984, 11178103, 11245472, 11408617, 11889192, 12690110 and 92 more]; Rhapontigenin [PMID 17692514, 17935960]; Risedronic acid [PMID 18751388]; Ro 31-8220 [PMID 10712238]; Rosiglitazone [PMID 16344371, 18670617, 19139119, 24793810, 25796170, 31270305]; S-Adenosyl-L-methionine [PMID 15983038, 16996477]; S-butyl-DL-homocysteine (S,R)-sulfoximine [PMID 17191120, 24401988, 31860779, 34580807]; S3I-201 [PMID 31336132]; SB 203580 [PMID 9671412, 10712238, 12547826, 15588916, 17689939, 18495191 and 5 more]; SB-202190 [PMID 12547826, 12663670, 23288922, 28867437, 31837377, 31900833]; SCH 23390 [PMID 20956312]; SCH772984 [PMID 29925859, 32156566, 32822868, 33161135, 35123989]; SKF-96365 hydrochloride [PMID 27818125]; SR 144528 [PMID 12834810, 30733293]; SU5402 [PMID 14871245, 15029211, 15631803, 21997878]; SU5614 [PMID 16038735]; SU6656 [PMID 15504454, 19133285]; Salinomycin [PMID 28395993]; Salmeterol xinafoate [PMID 16980553]; Salvianolic acid A [PMID 29385302]; Sanggenon C [PMID 36256535]; Schizandrin A [PMID 35321622]; Selegiline [PMID 16099847, 22019741].
MAPK1 is affected by Shikonin [PMID 23562787, 24463199, 25591861]; Silver [PMID 22342292]; StemRegenin 1 [PMID 33421718]; TDZD-8 [PMID 24824809]; Temsirolimus [PMID 24392034, 24493623]; Tetrachlorobisphenol A [PMID 16893599, 21561829, 33582643, 36190352]; Thiobencarb; Thiorphan [PMID 16405511, 31054283]; Thrombin [PMID 36430902]; Thyroxine [PMID 31336132]; Tiron [PMID 17090621, 17458902, 19647729]; Tomentosin [PMID 30917517]; Trenbolone acetate [PMID 16818248, 18324785, 20821581]; Trolox [PMID 17341418]; U-73122 [PMID 15034929, 15177934, 15355987, 30205134]; U0126 [PMID 10779545, 10998351, 11511524, 11683414, 11861786, 12016129 and 193 more]; UDP [PMID 15034929, 18523137]; UTP [PMID 15034929, 16674924]; Ursonic acid [PMID 31790661]; Vanadium [PMID 16079071]; Verapamil [PMID 15456914]; Vernodalin [PMID 32726518]; Vitamin E [PMID 11522656]; Xamoterol [PMID 16671086]; Y-27632 [PMID 22226621].
MAPK1 is affected by YM-254890 [PMID 20522546]; Zinc deficiency [PMID 12915106, 15880691, 16373669, 16606632, 16648635, 19913001 and 4 more]; [6]-Shogaol [PMID 36341865]; acebutolol [PMID 17925438]; acetaldehyde [PMID 11343241, 12065697, 14722101, 17030193]; acetochlor [PMID 25291404]; acetylsalicylic acid [PMID 10993886, 11981761, 15447849, 20116423, 21617849, 34755645]; acid [PMID 19074641]; acridines [PMID 28377212]; acrolein [PMID 11329622, 11504702, 12487375, 15531749, 17196791, 18951912 and 3 more]; acrylonitrile [PMID 17080406, 30236600]; acteoside [PMID 21756928, 23527233]; actinomycin D; adenosine [PMID 16611738]; afimoxifene [PMID 9846162, 15103026, 19549922, 23624423, 25645941, 28248286 and 2 more]; aflatoxin B1 [PMID 24373827, 26026912, 27818125, 34396909]; alachlor [PMID 18324785]; albuterol [PMID 16980553]; alcohol [PMID 24300283]; aldosterone [PMID 17596522]; aldrin [PMID 26022396]; alizarin [PMID 33421718]; all-trans-acitretin [PMID 16610086]; all-trans-phytoene [PMID 17051425]; all-trans-phytofluene [PMID 17051425].
MAPK1 is affected by all-trans-retinoic acid [PMID 15383624, 16052510, 16149052, 16329108, 16470170, 17026715 and 8 more]; allicin [PMID 25729217]; allopurinol [PMID 26641773]; allyl isothiocyanate [PMID 23219522, 23994502, 37318315]; alpha-Zearalanol [PMID 23538034, 27224899]; alpha-hexachlorocyclohexane [PMID 15064155, 15084347, 21962538, 26022396]; alpha-mangostin [PMID 23954321, 28722351]; alpha-naphthoflavone [PMID 12970580, 19578757, 20876236, 21205633, 26358519]; alprenolol [PMID 17925438, 18787115]; alsterpaullone [PMID 21111724]; alternariol [PMID 27481073]; alvespimycin [PMID 24784839]; alvocidib [PMID 15014036, 15039284]; amentoflavone [PMID 28185818]; amidotrizoic acid [PMID 25603236]; amiloride [PMID 12065299]; amiodarone [PMID 26515726, 31071512, 34590760]; amsacrine [PMID 37451322]; anandamide [PMID 12657697, 19477951, 21179406]; androgen [PMID 15378487, 28377212]; andrographolide [PMID 23845849, 24814888]; anethole [PMID 10871845, 21212515]; anthra[1,9-cd]pyrazol-6(2H)-one [PMID 17458902, 19135517, 22727857, 24349194, 26359795, 26609140]; anthracen-2-amine [PMID 18324785]; anthracene [PMID 18324785, 28377212].
MAPK1 is affected by anthranilic acid [PMID 18393446]; anthraquinone [PMID 32941855]; antifungal agent; antimonite [PMID 32076005]; antimony trichloride [PMID 30055241]; antineoplastic agent [PMID 23125191]; antroquinonol [PMID 25656647]; apigenin [PMID 15322261, 16118406, 16860978, 17132221, 19647729, 27468969]; apocynin [PMID 16632126, 21391979, 22288910, 23774252, 24967690, 26514923]; arachidonyl-2'-chloroethylamide [PMID 12734338, 19477951, 26467187, 29033935]; arecoline [PMID 32441858, 34999050]; aristolochic acid A [PMID 21300145, 33212167]; aristolochic acids [PMID 26136230]; arsenic acid [PMID 14674888]; arsenite(3-) [PMID 12640124, 14516795, 14674888, 15037631, 16008523, 17038550 and 10 more]; artenimol [PMID 20152819, 31976328]; asbestos [PMID 22398240]; aspalathin [PMID 25655391]; aspartame [PMID 20837131]; astaxanthin [PMID 34439521]; astilbin [PMID 29471006]; astragaloside IV [PMID 33285147]; atenolol [PMID 16671086, 17003101, 17925438]; atorvastatin [PMID 16470222]; atrazine [PMID 18461179, 22378314, 25616260, 27431321, 30360616].
MAPK1 is affected by aucubin [PMID 29408431]; avermectin [PMID 33381906]; avobenzone [PMID 29981360]; axitinib [PMID 27560553]; azathioprine [PMID 23958494]; bafilomycin A1 [PMID 20371669, 28483490, 32645460]; baicalein [PMID 10718847, 33838155, 38230788]; bathocuproine disulfonic acid [PMID 15477007]; batimastat [PMID 15247267, 15319441, 27117977]; benidipine [PMID 25257666]; benzene [PMID 33064461]; benzo[a]pyrene [PMID 10771140, 12213569, 12799773, 15792794, 16456883, 18321868 and 24 more]; benzo[a]pyrene diol epoxide I [PMID 18093576, 22457794]; benzo[b]fluoranthene [PMID 28728110]; benzoates [PMID 29472718]; benzofurans [PMID 30696844]; benzophenones [PMID 18324785]; benzyl isothiocyanate [PMID 31587482, 33880814]; beta-D-glucosamine 6-sulfate [PMID 21877189]; beta-Zearalanol [PMID 25455890]; beta-carotene [PMID 16206275, 17051425]; beta-endorphin [PMID 23965172]; beta-hexachlorocyclohexane [PMID 12948864, 15064155, 20206645, 26022396]; beta-ionone [PMID 27226631]; beta-naphthoflavone [PMID 23228475].
MAPK1 is affected by betulin [PMID 33181113]; betulinic acid [PMID 16077934, 33181113]; bicalutamide [PMID 10053169, 11956172, 12114440, 12730620, 12970580, 15171712 and 14 more]; bifenthrin [PMID 19442700]; bilirubin IXalpha [PMID 12690112]; biphenyl-2,2'-diol [PMID 18324785]; biphenyl-2-ol; bis(2-ethylhexyl) phthalate [PMID 16455614, 19643168, 21079920, 26133781, 28571686, 30543897 and 5 more]; bisdemethoxycurcumin [PMID 35735092, 35752269]; bisphenol A [PMID 9846162, 11403899, 12021184, 12402979, 14754635, 14975756 and 109 more]; bisphenol A dimethacrylate [PMID 18324785]; bisphenol F [PMID 15110108, 24563381, 25576683, 30582956, 31388671]; bitertanol [PMID 23871939]; bortezomib [PMID 12893773, 15039284, 18445700, 19383353, 20701607, 30818834]; bucladesine [PMID 8526880]; budesonide [PMID 18324785]; bufalin [PMID 10712238, 21922632]; bupivacaine [PMID 34060177]; buprenorphine [PMID 23965172]; busulfan [PMID 16882877, 18324785]; butachlor [PMID 20143881]; butan-1-ol [PMID 12890486, 14704231, 15919668, 18423386, 19284563, 19346296]; butane-2,3-dione [PMID 30851105]; butylated hydroxyanisole [PMID 16407847, 16756374, 21843585]; butyric acid [PMID 15103026, 24480522, 28600122].